Pathway figure: Two examples of non-"i-i-i-i" best pathways in Query 1
Paper: Metabolic pathway alignment between species using a comprehensive and flexible similarity measure. Yunlei Li, et al. BMC Syst Biol. 2008;2:111-111. PMC2677397, F9

Caption: Two examples of non-"i-i-i-i" best pathways in Query 1. The non-identical building blocks are highlighted, which exhibit diversities. Scores of all building blocks are shown at the bottom right. The involved KEGG maps are: a. galactose metabolism; fructose and mannose metabolism; glycolysis/gluconeogenesis; pentose phosphate pathway. b. citrate cycle (TCA cycle); glyoxylate and dicarboxylate metabolism; urea cycle and metabolism of amino groups; alanine and aspartate metabolism; arginine and proline metabolism; butanoate metabolism (only for E. coli); reductive carboxylate cycle (CO2 fixation) (only for E. coli).
